WP5261 (SBML model, repository wikipathways/SARS-CoV-2-WikiPathways)

COVID-19-diabetes mellitus molecular tetrahedron


Species
- PI3K inhibitors: symbol species_0; initial 0; CHEBI:50914
- RGCC: symbol species_1; initial 0; Ensembl ENSG00000102760
- TBC1D4: symbol species_2; initial 0; Ensembl ENSG00000136111
- ROS1: symbol species_3; initial 0; Ensembl ENSG00000047936
- Angiotensin II: symbol species_4; initial 0; HMDB HMDB01035
- AKT1: symbol species_5; initial 0; Ensembl ENSG00000142208
- angiotensin-(1-7): symbol species_6; initial 0; CHEBI:58922
- insulin receptor protein-tyrosine kinase inhibitor: symbol species_7; initial 0; CHEBI:62434
- SLC2A4: symbol species_8; initial 0; Ensembl ENSG00000181856
- PPARgamma agonist: symbol species_9; initial 0; CHEBI:50864
- EC 3.4.17.23 (angiotensin-converting enzyme 2) inhibitor: symbol species_10; initial 0; CHEBI:147289
- MTOR: symbol species_11; initial 0; Ensembl ENSG00000198793
- AMPK inhibitors: symbol species_12; initial 0; CHEBI:78622
- PDK1: symbol species_13; initial 0; Ensembl ENSG00000152256
- IRS1: symbol species_14; initial 0; Ensembl ENSG00000169047
- angiotensin-converting enzyme inhibitors: symbol species_15; initial 0; CHEBI:35457
- GeneProduct: symbol species_16; initial 0
- p38 MAP kinase inhibitor: symbol species_17; initial 0
- angiotensinogenase inhibitor: symbol species_18; initial 0; CHEBI:166822

Reactions
1. id14727 (biochemical reaction): Angiotensin II => EC 3.4.17.23 (angiotensin-converting enzyme 2) inhibitor
2. id14729 (biochemical reaction): insulin receptor protein-tyrosine kinase inhibitor => SLC2A4
3. id14717 (biochemical reaction): angiotensin-converting enzyme inhibitors => Angiotensin II
4. id14726: IRS1 => PI3K inhibitors
5. id14734: p38 MAP kinase inhibitor => IRS1
6. id14730 (biochemical reaction): ROS1 => AKT1
7. id14725 (biochemical reaction): PI3K inhibitors => PDK1
8. id14719 (biochemical reaction): p38 MAP kinase inhibitor => PPARgamma agonist
9. id14733: GeneProduct => p38 MAP kinase inhibitor
10. id14732: p38 MAP kinase inhibitor => SLC2A4
11. id14718 (biochemical reaction): Angiotensin II => p38 MAP kinase inhibitor
12. id14720 (biochemical reaction): AMPK inhibitors => AKT1
13. id14735 (biochemical reaction): insulin receptor protein-tyrosine kinase inhibitor => PPARgamma agonist
14. id14722 (biochemical reaction): AKT1 => RGCC
15. id14728 (biochemical reaction): EC 3.4.17.23 (angiotensin-converting enzyme 2) inhibitor => angiotensin-(1-7)
16. id14723 (biochemical reaction): AKT1 => TBC1D4
17. id14721 (biochemical reaction): angiotensinogenase inhibitor => angiotensin-(1-7)
18. id14731: GeneProduct => ROS1
19. id14724 (biochemical reaction): PDK1 => AKT1